Organism: Homo sapiens
Source: miRTarBase
Content: experimentally tested microRNA to target interactions; genes are those of the organism named

Weak evidence from HITS-CLIP, PMID 19536157 (4):
PIANP, ANKRD18A, CYB561A3, TTC33

Weak evidence from HITS-CLIP, PMID 22927820 (2):
- SPRED1 (sprouty related EVH1 domain containing 1)
- ZNF716 (zinc finger protein 716)

Weak evidence from HITS-CLIP, PMID 23313552 (22):
ADH5, CCNB1, CEMIP2, CRTC3, FNIP1, GTF3C4, HASPIN, HIF1A, IGSF9B, MED16, MOCS3, MPLKIP, MTMR12, PLCXD1, PNO1, PPIL4, RPS19, RREB1, SLC25A32, TRIM72, UBXN2A, ZNF33A

Weak evidence from HITS-CLIP, PMID 23706177 (7):
TRMT9B, STX2, INTS7, ZNF578, CEP57L1, PRIM2, TFCP2

Weak evidence from HITS-CLIP, PMID 23824327 (7):
- CLSTN3 (calsyntenin 3)
- IMP4 (IMP U3 small nucleolar ribonucleoprotein 4)
- PCNX2 (pecanex 2)
- PDCL3 (phosducin like 3)
- RAB11FIP4 (RAB11 family interacting protein 4)
- TEAD3 (TEA domain transcription factor 3)
- ZNF557 (zinc finger protein 557)

Weak evidence from HITS-CLIP, PMID 27418678 (1):
- H2AC12 (H2A clustered histone 12)

Weak evidence from HITS-CLIP, PMID 28735896 (10):
LHFPL4, ZNF14, ANXA6, HSF2, MAP6D1, MYH15, NUDCD3, KCNK5, PPIL6, APOM

Weak evidence from PAR-CLIP, PMID 20371350 (11):
RUNX3 ZNF268 PEX26 PRSS16 PBX2P1 CACNA1C NUBP1 MCTS1 ZBTB18 MIDN LY6H

Weak evidence from PAR-CLIP, PMID 21572407 (6):
CDKN1A DYRK2 ENTPD5 SMARCA5 SMARCE1 ZFP36L2

Weak evidence from PAR-CLIP, PMID 22012620 (6):
- AP1G1 (adaptor related protein complex 1 subunit gamma 1)
- CCDC25 (coiled-coil domain containing 25)
- CLEC12B (C-type lectin domain family 12 member B)
- IL17REL (interleukin 17 receptor E like)
- MTHFD1 (methylenetetrahydrofolate dehydrogenase, cyclohydrolase and formyltetrahydrofolate synthetase 1)
- TIMM29 (translocase of inner mitochondrial membrane 29)

Weak evidence from PAR-CLIP, PMID 22100165 (3):
- FGD4 (FYVE, RhoGEF and PH domain containing 4)
- GAS7 (growth arrest specific 7)
- FPR2 (formyl peptide receptor 2)

Weak evidence from PAR-CLIP, PMID 22291592 (1):
LTBP2

Weak evidence from PAR-CLIP, PMID 23446348 (6):
- LUZP1 (leucine zipper protein 1)
- NRF1 (nuclear respiratory factor 1)
- PFN2 (profilin 2)
- TMBIM6 (transmembrane BAX inhibitor motif containing 6)
- ZNF250 (zinc finger protein 250)
- ZNF860 (zinc finger protein 860)

Weak evidence from PAR-CLIP, PMID 23592263 (51):
POFUT2, NARF, LMNB2, WNT3, BCAS4, IL10RA, SYT2, VPS37B, SEH1L, AP1S3, DUSP19, ERC1, DNAL1, PHF5A, USP37, RNPS1, GSR, SIGLEC14, MRPS14, ICOSLG, SGPP2, NFASC, FAM162A, NOM1, NME2,
GXYLT2, TMEM120B, NME1-NME2, FADS6, CARD8, NEDD4L, GTF2F1, LYRM4, MORN4, ZNF587, NT5DC3, ZFX, MPL, PLEC, PDRG1, MAT1A, ZFAND4, THRA, BTG2, HMGB2, STK17B, TRAF1, GDE1, GPR157, SETD3,
ACSBG1

Weak evidence from PAR-CLIP, PMID 24398324 (1):
- PSMD7 (proteasome 26S subunit, non-ATPase 7)

Weak evidence from PAR-CLIP, PMID 26701625 (32):
HP1BP3, PIGW, FAT3, FOXK1, ATP8B2, CASTOR2, MICB, HS6ST1, FBXL18, ZBTB3, SNAPC3, CBX8, TERF1, WASF2, E2F6, MTPAP, ATP6V0E1, RUSF1, HOXA7, AMH, ZNF469, ALG9, CCDC9B, CHERP, PRR27,
SMCR8, ZCCHC4, CLDN4, CNBP, PELP1, RBM28, FGFR1

Weak evidence from PAR-CLIP, PMID 27292025 (50):
KNL1, NDEL1, MAST3, MCM9, LHPP, KLF2, SIRT3, CRK, IRGQ, SUSD1, SLC10A6, CYP7B1, FEM1A, RAD51, TMEM9, USP1, LRRD1, POLR3K, DNTTIP2, PKNOX1, ZNF141, WHAMM, MSMO1, PPP1R12B, ZNF490,
APOBEC3F, TMEM33, NOP53, HOMEZ, SHOC2, CDC42EP4, NFAT5, RBM4B, CCPG1, DYNC1LI2, PAK2, IGSF8, PTCD2, SCD5, GNPTAB, SLC30A7, ST8SIA3, IER5, LPAR2, CYP20A1, COLCA1, RBSN, RPL18A, ZNF431, BACE2

microRNA: hsa-miR-4487
